Text mining of the figure suggests these Homo sapiens genes: NHS, LCDR, ETFB, ETFA, BED, HBD

Caption: Metabolic context of the reconstructed σ54 regulons in Clostridiales species. EBPs and regulated genes are involved in a amino acid catabolism and b fermentation. Individual EBPs and corresponding target genes are shown by matching background colors. c Functional and genomic context of representative EBPs regulons. EBP-encoding genes are shown by gray arrows, and target genes (shown by arrows) from the same metabolic pathway are shown with the same color. EBP binding sites are indicated by circle with matching colors, and σ54 binding sites are marked by green circle
Paper: Genomic reconstruction of σ54 regulons in Clostridiales. Xiaoqun Nie, et al. BMC Genomics. 2019;20:565. PMC6615313, Fig. 6
Pathway figure: Metabolic context of the reconstructed σ54 regulons in Clostridiales species
